# Lophocerine
KEGG compound C09571

## Properties
Formula: C15H23NO2
Exact mass: 249.1729
Mol weight: 249.35

## Classification
Phytochemical compounds > Alkaloids > Alkaloids derived from tyrosine > Isoquinoline alkaloids

## Cross-references
CAS: 19485-63-3
PubChem: 11762
KNApSAcK: C00001880
NIKKAJI: J15.900J
